A compound

## Properties
  Formula: C9H17N5S
  Exact mass: 227.1205
  Mol weight: 227.33

## Classification
  Pesticides > Pesticides > Herbicides > Triazine herbicides

The compound described above: Ametryn
KEGG compound C18700

## Cross-references
  CAS: 834-12-8
  PubChem: 124489374
  ChEBI: 22472
  PDB-CCD: RYN[PDBj]
